Defective GNE causes sialuria, NK and IBM2

Organism: Homo sapiens
Source: Reactome R-HSA-4085011

Sialuria (MIM:269921) is caused by a metabolic defect where the UDP?N?acetylglucosamine 2?epimerase, N?acetylmannosamine kinase (GNE) gene lacks feedback inhibition resulting in constitutive overproduction of free sialic acid (Neu5Ac) (Montreuil et al. 1968, Fontaine et al. 1968). Sialuria is characterised by a large cytoplasmic accumulation and urinary excretion of Neu5Ac (Kamerling et al. 1979). Sialurias differ from sialidoses, in which there is storage and excretion of 'bound' Neu5Ac. Defects in GNE also cause Nonaka myopathy (NK; MIM:605820), an early adult-onset disorder characterised by muscle weakness and wasting of distal muscles, especially the anterior tibial muscles (Nonaka et al. 1981, Asaka et al. 2001). Defects in GNE also cause inclusion body myopathy 2 (IBM2; MIM:600737), an autosomal recessive disorder with a similar phenotype to Nonaka myopathy (NK). IBM2 is an adult-onset, proximal and distal muscle weakness and wasting disorder. Muscle biospsy reveals from sufferers shows a rimmed vacuole myopathy and the degenerating muscle fibers contained abnormal amounts of beta-amyloid protein such as that found in neurodegenerative diorders. However, there is no neurological symptoms in these patients (Argov & Yarom 1984).
PMID: 5678410, 11721884, 444571, 5658957, 6737002, 7252518

Part of: Diseases associated with glycosylation precursor biosynthesis

Steps (the source gives no order):

Reaction 1: Defective GNE does not phosphorylate ManNAc to ManNAc-6-P
Failed reaction: it does not take place, and no products form. Normal inputs: ManNAc + ATP
Takes place in: cytosol
Defective catalyst: GNE mutants, lacking its normal N-acylmannosamine kinase activity (EC 2.7.1.60)
UDP N acetylglucosamine 2 epimerase, N acetylmannosamine kinase (GNE) is a bifunctional enzyme in the cytosol that is involved in the first two critical, rate limiting steps of sialic acid (Neu5Ac, N acetylneuraminic acid) biosynthesis. In the second reaction, GNE phosphorylates N-acetylmannosamine (ManNAc) to ManNAc-6-P. There are various disorders associated with defects in the GNE gene. Defects in GNE can cause sialuria (MIM:269921), an inborn error of metabolism characterised by cytoplasmic accumulation and increased urinary excretion of Neu5Ac (Seppala et al. 1999). Mutations causing sialuria are R266W, R266Q and R263L (Seppala et al. 1999). Defects in GNE can also cause hereditary inclusion body myopathy (IBM2; MIM:600737), an autosomal recessive neuromuscular disorder characterised by adult-onset, progressive distal and proximal muscle weakness and wastage. Muscle pathology shows rimmed vacuoles and filamentous inclusions (Eisenberg et al. 2001). The common M712T mutation can cause IBM2, as well as heterozygosity with the mutation M171V (Eisenberg et al. 2001, Argov et al. 2003, Broccolini et al. 2002). Defects in GNE can also cause Nonaka myopathy (NM; MIM:605820), an early adulthood-onset muscular disorder characterised by weakness and wastage of the lower limbs and rimmed vacuoles (Nonaka et al. 1981, Eisenberg et al. 2001). Mutations causing NK include the common V572L, either homozygous or heterozygous with C303V (Tomimitsu et al. 2002, Kayashima et al. 2002) and the heterozygous M712T with A631V indicated that NK and IBM2 are allelic, if not identical, disorders (Tomimitsu et al. 2004).
Where:
  ManNAc = aldehydo-N-acetyl-D-mannosamine
  GNE mutants = any of GNE R263L, GNE R266Q, GNE R266W, GNE A631V, GNE C303V, GNE M171V, GNE M712T, GNE V572L
PMID: 11528398, 12743242, 10330343, 12473780, 15136692, 12177386, 11916006, 7252518

Reaction 2: Defective GNE does not hydrolyse UDP-GlcNAc
Failed reaction: it does not take place, and no products form. Normal inputs: UDP-GlcNAc + H2O
Takes place in: cytosol
Defective catalyst: GNE mutants, lacking its normal UDP-N-acetylglucosamine 2-epimerase activity (EC 5.1.3.14)
Bifunctional UDP-N-acetylglucosamine 2-epimerase, N-acetylmannosamine kinase (GNE) is a cytosolic enzyme involved in the first two critical, rate-limiting steps of sialic acid (Neu5Ac, N-acetylneuraminic acid) biosynthesis, a main constituent of glycoconjugates. In the first step, GNE normally hydrolyses and epimerises UDP-N-acetylglucosamine (UDP-GlcNAc) to N-acetylmannosamine (ManNAc). There are three disorders associated with defects in the GNE gene. Defects in GNE can cause sialuria (MIM:269921), an inborn error of metabolism characterised by cytoplasmic accumulation and increased urinary excretion of Neu5Ac. Mutations causing sialuria are R266W, R266Q and R263L (Seppala et al. 1999). Defects in GNE can also cause hereditary inclusion body myopathy (IBM2; MIM:600737), an autosomal recessive neuromuscular disorder characterised by adult-onset, progressive distal and proximal muscle weakness and wastage. The common M712T mutation can cause IBM2, as well as heterozygosity with the mutation M171V (Eisenberg et al. 2001, Argov et al. 2003, Broccolini et al. 2002). Defects in GNE can also cause Nonaka myopathy (NM; MIM:605820), an early adulthood-onset muscular disorder characterised by weakness and wastage of the lower limbs and rimmed vacuoles (Nonaka et al. 1981). Mutations causing NK include the common V572L, either homozygous or heterozygous with C303V (Tomimitsu et al. 2002, Kayashima et al. 2002) and the heterozygous M712T with A631V indicated that NK and IBM2 are allelic, if not identical, disorders (Tomimitsu et al. 2004).
Where:
  UDP-GlcNAc = UDP-N-acetyl-alpha-D-glucosamine(2-)
PMID: 11528398, 12743242, 10330343, 12473780, 12177386, 15136692, 11916006, 7252518

Participating genes (1): GNE